Reaction: NADH + H+ + O2 + 3-Hydroxy-2-methylpyridine-5-carboxylate <-> NAD+ + 2-(Acetamidomethylene)succinate (SABIO-RK)

Pseudomonas sp.: 3-hydroxy-2-methylpyridinecarboxylate dioxygenase (EC 1.14.13.242), O08453. Source: Use of 8-substituted-FAD analogues to investigate the hydroxylation mechanism of the flavoprotein 2-methyl-3-hydroxypyridine-5-carboxylic acid oxygenase (PMID 15049701).
  O2 + NADH + 3-Hydroxy-2-methylpyridine-5-carboxylate => NAD+ + 2-(Acetamidomethylene)succinate; activated by FAD
  O2 + 3-Hydroxy-2-methylpyridine-5-carboxylate + NADH => NAD+ + 2-(Acetamidomethylene)succinate; activated by 8-NH2-FAD
  3-Hydroxy-2-methylpyridine-5-carboxylate + NADH + O2 => 2-(Acetamidomethylene)succinate + NAD+; activated by 8-OCH3-FAD
  NADH + 3-Hydroxy-2-methylpyridine-5-carboxylate + O2 => NAD+ + 2-(Acetamidomethylene)succinate; activated by 8-Cl-FAD
  NADH + O2 + 3-Hydroxy-2-methylpyridine-5-carboxylate => NAD+ + 2-(Acetamidomethylene)succinate; activated by 8-CN-FAD
  3-Hydroxy-2-methylpyridine-5-carboxylate + NADH + O2 => NAD+ + 2-(Acetamidomethylene)succinate; activated by 8-CN-FAD
  O2 + 3-Hydroxy-2-methylpyridine-5-carboxylate + NADH => 2-(Acetamidomethylene)succinate + NAD+; activated by 8-OCH3-FAD
  3-Hydroxy-2-methylpyridine-5-carboxylate + NADH + O2 => NAD+ + 2-(Acetamidomethylene)succinate; activated by 8-NH2-FAD
  3-Hydroxy-2-methylpyridine-5-carboxylate + NADH + O2 => NAD+ + 2-(Acetamidomethylene)succinate; activated by FAD